MNXR203988: reaction in the MetaNetX namespace

Reaction: 3-Hydroxy Carbamazepine Glucuronide (MNXM1560274) [side 1] + H(+) (MNXM1) [side 1] + ADP (MNXM40333) [side 1] + phosphate (MNXM9) [side 1] = 3-Hydroxy Carbamazepine Glucuronide (MNXM1560274) [side 2] + ATP (MNXM3) [side 1] + H2O (WATER) [side 1]
Mass and charge balanced. Transport between compartments.

The same reaction in each source database:
- VMH 3OH_CBZ_GLCabc: Water [cytosol] + ATP [cytosol] + 3-Hydroxy Carbamazepine Glucuronide [extracellular] => h [cytosol] + ADP [cytosol] + hydrogenphosphate [cytosol] + 3-Hydroxy Carbamazepine Glucuronide [cytosol]
